Organism: Prochlorococcus marinus (strain MIT 9312)

Sub-pathway: 5-aminolevulinate from L-glutamyl-tRNA(Glu)
Step 1 of 2: Glutamyl-tRNA reductase, gene hemA (PMT9312_0776), UniProt Q31BA9, EC 1.2.1.70
  (S)-4-amino-5-oxopentanoate + tRNA(Glu) + NADP(+) = L-glutamyl-tRNA(Glu) + NADPH + H(+) [RHEA:12344]
  Function: Catalyzes the NADPH-dependent reduction of glutamyl-tRNA(Glu) to glutamate 1-semialdehyde (GSA).
  Evidence for the pathway: by sequence model
Step 2 of 2: Glutamate-1-semialdehyde 2,1-aminomutase, gene hemL (PMT9312_0484), UniProt Q31C50, EC 5.4.3.8
  (S)-4-amino-5-oxopentanoate = 5-aminolevulinate [RHEA:14265]
  Cofactors: pyridoxal 5'-phosphate
  Location: Cytoplasm
  Evidence for the pathway: by sequence model

Sub-pathway: coproporphyrinogen-III from 5-aminolevulinate
Step 2 of 4: Porphobilinogen deaminase, gene hemC (PMT9312_0496), UniProt Q31C38, EC 2.5.1.61
  4 porphobilinogen + H2O = hydroxymethylbilane + 4 NH4(+) [RHEA:13185]
  Cofactors: dipyrromethane
  Function: Tetrapolymerization of the monopyrrole PBG into the hydroxymethylbilane pre-uroporphyrinogen in several discrete steps.
  Evidence for the pathway: by sequence model
Step 4 of 4: Uroporphyrinogen decarboxylase, gene hemE (PMT9312_0583), UniProt Q31BV1, EC 4.1.1.37
  uroporphyrinogen III + 4 H(+) = coproporphyrinogen III + 4 CO2 [RHEA:19865]
  Location: Cytoplasm
  Function: Catalyzes the decarboxylation of four acetate groups of uroporphyrinogen-III to yield coproporphyrinogen-III.
  Evidence for the pathway: by sequence model

Sub-pathway: protoporphyrinogen-IX from coproporphyrinogen-III (O2 route)
Step 1 of 1: Oxygen-dependent coproporphyrinogen-III oxidase, gene hemF (PMT9312_1674), UniProt Q318G0, EC 1.3.3.3
  coproporphyrinogen III + O2 + 2 H(+) = protoporphyrinogen IX + 2 CO2 + 2 H2O [RHEA:18257]
  Cofactors: a divalent metal cation
  Location: Cytoplasm
  Function: Involved in the heme and chlorophyll biosynthesis. Catalyzes the aerobic oxidative decarboxylation of propionate groups of rings A and B of coproporphyrinogen-III to yield the vinyl groups in protoporphyrinogen-IX.
  Evidence for the pathway: by sequence model

Pathway: protoporphyrin-IX biosynthesis (porphyrin-containing compound metabolism) in Prochlorococcus marinus (strain MIT 9312).
